MNXR124044: 2 Hydroxymethyl phenol exchange

Reaction: salicyl alcohol [side 1] = salicyl alcohol [side 2]
Mass and charge balanced. Transport between compartments.
Compounds:
- salicyl alcohol (MNXM1855; chebi:16464), C7H8O2, charge 0, SMILES OCC1=C(O)C=CC=C1

The same reaction in each source database:
- BiGG EX_2hxmp_e (2 Hydroxymethyl phenol exchange): 2  Hydroxymethyl phenol C7H8O2 [model boundary] = 2  Hydroxymethyl phenol C7H8O2 [extracellular]
- MetaCyc TRANS-RXN0-528: salicyl alcohol [inside] => salicyl alcohol [outside]
- ModelSEED rxn40826: Saligenin [inside] = Saligenin [outside]
